tRNA-dihydrouridine synthase 3-like (gene DUS3L, UniProt Q96G46, HMDBP08267, locus 19p13.3)

Organism: Homo sapiens
EC: 1.3.1.89, 1.3.1.-
Location: Cytoplasmic
General function: Involved in catalytic activity
Specific function: Catalyzes the synthesis of dihydrouridine, a modified base found in the D-loop of most tRNAs
Domains: Dus (PF01207)

Associated metabolites
FAD; 5,6-Dihydrouridine

Gene Ontology
Function: cation binding; trna dihydrouridine synthase activity; oxidoreductase activity, acting on the ch-ch group of donors; fad or fadh2 binding; oxidoreductase activity; nucleic acid binding; adenyl nucleotide binding; purine nucleoside binding; nucleoside binding; zinc ion binding; transition metal ion binding; ion binding; catalytic activity; metal ion binding; binding
Process: trna processing; trna metabolic process; ncrna metabolic process; rna metabolic process; metabolic process; cellular macromolecule metabolic process; macromolecule metabolic process; oxidation reduction

References
PMID 14702039, PMID 15489334, PMID 18669648, PMID 19690332, PMID 19413330, PMID 18220336